Organism: Pseudomonas aeruginosa PAO1
Location: Cytoplasmic Membrane

Protein: conserved hypothetical protein (PA5486); also called yhgN